Regulator: TPK2
Species: Saccharomyces cerevisiae S288C
Database: Saccharomyces Genome Database
Regulator gene: YPL203W, cAMP-dependent protein kinase catalytic subunit TPK2

Repressed targets (1):
- DAM1 (YGR113W), Dam1p
